Dimethylallyl diphosphate biosynthesis in Citrifermentans bemidjiense (strain ATCC BAA-1014 / DSM 16622 / JCM 12645 / Bem) (Geobacter bemidjiensis)

Class: Isoprenoid biosynthesis

Sub-pathway: dimethylallyl diphosphate from (2E)-4-hydroxy-3-methylbutenyl diphosphate
Step 1 of 1: 4-hydroxy-3-methylbut-2-enyl diphosphate reductase, gene ispH (Gbem_3256), UniProt B5E9S9, EC 1.17.7.4
  isopentenyl diphosphate + 2 oxidized [2Fe-2S]-[ferredoxin] + H2O = (2E)-4-hydroxy-3-methylbut-2-enyl diphosphate + 2 reduced [2Fe-2S]-[ferredoxin] + 2 H(+) [RHEA:24488]
  dimethylallyl diphosphate + 2 oxidized [2Fe-2S]-[ferredoxin] + H2O = (2E)-4-hydroxy-3-methylbut-2-enyl diphosphate + 2 reduced [2Fe-2S]-[ferredoxin] + 2 H(+) [RHEA:24825]
  Cofactors: [4Fe-4S] cluster
  Evidence for the pathway: by sequence model
